Pathway figure: Osteogenic regulation mechanism mediated by Que/n-HA/PGCL microspheres
Paper: Que/n-HA/PGCL microspheres orchestrate bone repair via context-dependent osteoimmune mechanisms: a transcriptomic dissection of direct and immune-mediated signaling. Chunyu Han, et al. Front Immunol. 2026 Apr 30;17(NA). PMC13172620, F15

Caption: Schematic diagram of the osteogenic regulation mechanism mediated by Que/n-HA/PGCL microspheres. Illustrates the dual-mode action: direct activation of PI3K-Akt/MAPK pathways in BMSCs, and immune-mediated activation of Ras/MAPK, and TGF-β/Smad pathways via M2 macrophage polarization
